Illustration of the input and output constraints for the genome-scale metabolic networks in this study
Extreme Pathway Lengths and Reaction Participation in Genome-Scale Metabolic Networks. Jason A. Papin, et al. Genome Res. 2002 Dec;12(12):1889-1900. PMC187577, Figure 3

Illustration of the input and output constraints for the genome-scale metabolic networks in this study. The utilized inputs in H. influenzae and H. pylori are listed at left. More inputs were allowed to comprise previously defined minimal medium. However, only the inputs listed above were utilized by the metabolic networks for the synthesis of the specified products. The allowed outputs are listed at right. The target products for H. pylori included the nonessential amino acids as well as the simultaneously produced set of nonessential amino acids in both E. coli and equimolar ratios. The target products for H. influenzae included the nonessential amino acids.
